# Parathyroid hormone synthesis, secretion and action - Homo sapiens (human)
KEGG pathway hsa04928
Organism: Homo sapiens (human) (Eukaryotes > Animals > Mammals > Primates)
Class: Organismal Systems > Endocrine system

Parathyroid hormone (PTH) is a key regulator of calcium and phosphorus homeostasis. The principal regulators of PTH secretion are extracellular ionized calcium (Ca2+) and 1,25-dihydroxyvitamin D (1,25(OH)2D3). Under conditions of dietary Ca restriction, a decrement in serum Ca concentration induces release of PTH from the parathyroid gland. PTH acts on bone and kidney to stimulate bone turnover, increase the circulating levels of 1,25(OH)2D3 and calcium and inhibit the reabsorption of phosphate from the glomerular filtrate. This hormone exerts its actions via binding to the PTH/PTH-related peptide receptor (PTH1R). PTH1R primarily activates two sub-types of heterotrimeric Gproteins: Gs and Gq , which in turn regulate the activity of adenylyl cyclases and phospholipase C (PLC) that control the flow of cAMP/PKA and IP/PKC signaling cascades, respectively.

[Interactions and regulation]
Calcium cation activates CASR.
CASR activates GNAI1/GNAI2/GNAI3 and GNA11/GNAQ.
GNAI1/GNAI2/GNAI3 inhibits ADCY1 group (ADCY1, ADCY2, ADCY3, ADCY5, ADCY6, ADCY7, ADCY8, ADCY9, ADCY4).
ADCY1 group activates 3',5'-Cyclic AMP.
GNA11/GNAQ activates PLCB1 group (PLCB1, PLCB2, PLCB3, PLCB4).
PLCB1 group activates D-myo-Inositol 1,4,5-trisphosphate.
D-myo-Inositol 1,4,5-trisphosphate activates ITPR1/ITPR2/ITPR3.
GCM1/GCM2 induces expression of PTH.
MAFB induces expression of PTH.
GATA3 induces expression of PTH.
SP1 induces expression of PTH.
FGF23 activates FGFR1.
FGFR1 binds KL.
Calcitriol activates VDR.
VDR represses expression of PTH.
MAPK1/MAPK3 activates EGR1.
EGR1 represses expression of PTH.
The complex of FGFR1 + KL indirectly activates MAPK1/MAPK3.
MAPK1/MAPK3 activates SGK1 by phosphorylation.
MAPK1/MAPK3 indirectly inhibits CYP27B1.
MAPK1/MAPK3 indirectly activates CYP24A1.
SGK1 activates WNK1 group (WNK1, WNK4, WNK3, WNK2) and NHERF1 by phosphorylation.
WNK1 group activates TRPV5 and STK39/OXSR1 by phosphorylation.
STK39/OXSR1 activates SLC12A3 by phosphorylation.
Calcium cation activates PRKCA/PRKCB/PRKCG.
PRKCA/PRKCB/PRKCG activates TRPV5 and NHERF1 by phosphorylation.
SLC34A2/SLC34A3/SLC34A1 binds NHERF1.
PTH activates PTH1R.
PTH1R activates ARRB1/ARRB2, GNA11/GNAQ, GNAS, GNA13/GNA12 and GNAI1/GNAI2/GNAI3.
PLCB1 group activates Diacylglycerol.
Diacylglycerol activates PRKCA/PRKCB/PRKCG.
GNA13/GNA12 activates AKAP13/ARHGEF1/ARHGEF11.
AKAP13/ARHGEF1/ARHGEF11 activates RHOA.
RHOA activates PLD1/PLD2.
GNAS activates ADCY1 group.
3',5'-Cyclic AMP activates PRKACA/PRKACB/PRKACG.
PRKACA/PRKACB/PRKACG indirectly activates CYP27B1.
PRKACA/PRKACB/PRKACG indirectly inhibits CYP24A1 and MEF2A/MEF2C/MEF2D.
PRKACA/PRKACB/PRKACG activates TRPV5, NHERF1, NACA2/NACA, CREB3 group (CREB3, CREB1, ATF2, ATF6B, CREB3L4, ATF4, CREB3L2, CREB3L3, CREB3L1, CREB5) and RUNX2 by phosphorylation.
PRKACA/PRKACB/PRKACG indirectly induces expression of NR4A2.
NR4A2 induces expression of FGF23.
MEF2A/MEF2C/MEF2D induces expression of SOST.
RUNX2 induces expression of MMP13.
CREB3 group induces expression of TNFSF11, BCL2, CDKN1A and FOS.
ARRB1/ARRB2 activates ARAF/RAF1/BRAF.
ARAF/RAF1/BRAF activates MAP2K1 by phosphorylation.
MAP2K1 activates MAPK1/MAPK3 by phosphorylation.
GNAI1/GNAI2/GNAI3 activates MMP24 group (MMP24, MMP14, MMP15, MMP16, MMP17, MMP25).
MMP24 group activates HBEGF.
HBEGF activates EGFR.
EGFR indirectly activates MAPK1/MAPK3.
PTHLH activates PTH1R.
The complex of NACA2/NACA + JUND induces expression of BGLAP and LRP6/LRP5.
FOS binds RUNX2.

[Genes]
CDKN1A (1026): cyclin dependent kinase inhibitor 1A [K06625]
CREB3 (10488): cAMP responsive element binding protein 3 [K09048]
SLC34A2 (10568): solute carrier family 34 member 2 [K14683]
GNA13 (10672): G protein subunit alpha 13 [K04639]
ADCY1 (107): adenylate cyclase 1 [K08041; EC 4.6.1.1]
ADCY2 (108): adenylate cyclase 2 [K08042; EC 4.6.1.1]
MMP24 (10893): matrix metallopeptidase 24 [K08002; EC 3.4.24.-]
ADCY3 (109): adenylate cyclase 3 [K08043; EC 4.6.1.1]
ADCY5 (111): adenylate cyclase 5 [K08045; EC 4.6.1.1]
ADCY6 (112): adenylate cyclase 6 [K08046; EC 4.6.1.1]
AKAP13 (11214): A-kinase anchoring protein 13 [K16529]
ADCY7 (113): adenylate cyclase 7 [K08047; EC 4.6.1.1]
ADCY8 (114): adenylate cyclase 8 [K08048; EC 4.6.1.1]
ADCY9 (115): adenylate cyclase 9 [K08049; EC 4.6.1.1]
CREB1 (1385): cAMP responsive element binding protein 1 [K05870]
ATF2 (1386): activating transcription factor 2 [K04450]
ATF6B (1388): activating transcription factor 6 beta [K09049]
SLC34A3 (142680): solute carrier family 34 member 3 [K14683]
CREB3L4 (148327): cAMP responsive element binding protein 3 like 4 [K09048]
CYP24A1 (1591): cytochrome P450 family 24 subfamily A member 1 [K07436; EC 1.14.15.16]
CYP27B1 (1594): cytochrome P450 family 27 subfamily B member 1 [K07438; EC 1.14.15.18]
HBEGF (1839): heparin binding EGF like growth factor [K08523]
EGFR (1956): epidermal growth factor receptor [K04361; EC 2.7.10.1]
EGR1 (1958): early growth response 1 [K09203]
ADCY4 (196883): adenylate cyclase 4 [K08044; EC 4.6.1.1]
FGFR1 (2260): fibroblast growth factor receptor 1 [K04362; EC 2.7.10.1]
PLCB1 (23236): phospholipase C beta 1 [K05858; EC 3.1.4.11]
FOS (2353): Fos proto-oncogene, AP-1 transcription factor subunit [K04379]
GATA3 (2625): GATA binding protein 3 [K17895]
STK39 (27347): serine/threonine kinase 39 [K08835; EC 2.7.11.1]
GNA11 (2767): G protein subunit alpha 11 [K04635]
GNA12 (2768): G protein subunit alpha 12 [K04346]
GNAI1 (2770): G protein subunit alpha i1 [K04630]
GNAI2 (2771): G protein subunit alpha i2 [K04630]
GNAI3 (2773): G protein subunit alpha i3 [K04630]
GNAQ (2776): G protein subunit alpha q [K04634]
GNAS (2778): GNAS complex locus [K04632]
NACA2 (342538): nascent polypeptide associated complex subunit alpha 2 [K03626]
ARAF (369): A-Raf proto-oncogene, serine/threonine kinase [K08845; EC 2.7.11.1]
ITPR1 (3708): inositol 1,4,5-trisphosphate receptor type 1 [K04958]
ITPR2 (3709): inositol 1,4,5-trisphosphate receptor type 2 [K04959]
ITPR3 (3710): inositol 1,4,5-trisphosphate receptor type 3 [K04960]
JUND (3727): JunD proto-oncogene, AP-1 transcription factor subunit [K04449]
RHOA (387): ras homolog family member A [K04513]
LRP6 (4040): LDL receptor related protein 6 [K03068]
LRP5 (4041): LDL receptor related protein 5 [K03068]
ARRB1 (408): arrestin beta 1 [K04439]
ARRB2 (409): arrestin beta 2 [K04439]
MEF2A (4205): myocyte enhancer factor 2A [K09260]
MEF2C (4208): myocyte enhancer factor 2C [K04454]
MEF2D (4209): myocyte enhancer factor 2D [K09262]
MMP13 (4322): matrix metallopeptidase 13 [K07994; EC 3.4.24.-]
MMP14 (4323): matrix metallopeptidase 14 [K07763; EC 3.4.24.80]
MMP15 (4324): matrix metallopeptidase 15 [K07995; EC 3.4.24.-]
MMP16 (4325): matrix metallopeptidase 16 [K07996; EC 3.4.24.-]
MMP17 (4326): matrix metallopeptidase 17 [K07997; EC 3.4.24.-]
NACA (4666): nascent polypeptide associated complex subunit alpha [K03626]
ATF4 (468): activating transcription factor 4 [K04374]
NR4A2 (4929): nuclear receptor subfamily 4 group A member 2 [K08558]
SOST (50964): sclerostin [K16834]
PDE4A (5141): phosphodiesterase 4A [K13293; EC 3.1.4.53]
PDE4B (5142): phosphodiesterase 4B [K13293; EC 3.1.4.53]
PDE4C (5143): phosphodiesterase 4C [K13293; EC 3.1.4.53]
PDE4D (5144): phosphodiesterase 4D [K13293; EC 3.1.4.53]
PLCB2 (5330): phospholipase C beta 2 [K05858; EC 3.1.4.11]
PLCB3 (5331): phospholipase C beta 3 [K05858; EC 3.1.4.11]
PLCB4 (5332): phospholipase C beta 4 [K05858; EC 3.1.4.11]
PLD1 (5337): phospholipase D1 [K01115; EC 3.1.4.4]
PLD2 (5338): phospholipase D2 [K01115; EC 3.1.4.4]
PRKACA (5566): protein kinase cAMP-activated catalytic subunit alpha [K04345; EC 2.7.11.11]
PRKACB (5567): protein kinase cAMP-activated catalytic subunit beta [K04345; EC 2.7.11.11]
PRKACG (5568): protein kinase cAMP-activated catalytic subunit gamma [K04345; EC 2.7.11.11]
PRKCA (5578): protein kinase C alpha [K02677; EC 2.7.11.13]
PRKCB (5579): protein kinase C beta [K02677, K19662; EC 2.7.11.13, 2.7.11.13]
PRKCG (5582): protein kinase C gamma [K02677, K19663; EC 2.7.11.13, 2.7.11.13]
MAPK1 (5594): mitogen-activated protein kinase 1 [K04371; EC 2.7.11.24]
MAPK3 (5595): mitogen-activated protein kinase 3 [K04371; EC 2.7.11.24]
MAP2K1 (5604): mitogen-activated protein kinase kinase 1 [K04368; EC 2.7.12.2]
TRPV5 (56302): transient receptor potential cation channel subfamily V member 5 [K04974]
PTH (5741): parathyroid hormone [K05261]
PTHLH (5744): parathyroid hormone like hormone [K22608]
PTH1R (5745): parathyroid hormone 1 receptor [K04585]
RAF1 (5894): Raf-1 proto-oncogene, serine/threonine kinase [K04366; EC 2.7.11.1]
BCL2 (596): BCL2 apoptosis regulator [K02161]
RXRA (6256): retinoid X receptor alpha [K08524]
RXRB (6257): retinoid X receptor beta [K08525]
RXRG (6258): retinoid X receptor gamma [K08526]
BGLAP (632): bone gamma-carboxyglutamate protein [K22609]
MMP25 (64386): matrix metallopeptidase 25 [K08003; EC 3.4.24.-]
SGK1 (6446): serum/glucocorticoid regulated kinase 1 [K13302; EC 2.7.11.1]
CREB3L2 (64764): cAMP responsive element binding protein 3 like 2 [K09048]
WNK1 (65125): WNK lysine deficient protein kinase 1 [K08867; EC 2.7.11.1]
WNK4 (65266): WNK lysine deficient protein kinase 4 [K08867; EC 2.7.11.1]
WNK3 (65267): WNK lysine deficient protein kinase 3 [K08867; EC 2.7.11.1]
WNK2 (65268): WNK lysine deficient protein kinase 2 [K08867; EC 2.7.11.1]
SLC12A3 (6559): solute carrier family 12 member 3 [K14426]
SLC34A1 (6569): solute carrier family 34 member 1 [K14683]
SP1 (6667): Sp1 transcription factor [K04684]
BRAF (673): B-Raf proto-oncogene, serine/threonine kinase [K04365; EC 2.7.11.1]
VDR (7421): vitamin D receptor [K08539]
FGF23 (8074): fibroblast growth factor 23 [K22428]
CASR (846): calcium sensing receptor [K04612]
CREB3L3 (84699): cAMP responsive element binding protein 3 like 3 [K09048]
GCM1 (8521): glial cells missing transcription factor 1 [K21598]
RUNX2 (860): RUNX family transcription factor 2 [K09278]
TNFSF11 (8600): TNF superfamily member 11 [K05473]
CREB3L1 (90993): cAMP responsive element binding protein 3 like 1 [K09048]
ARHGEF1 (9138): Rho guanine nucleotide exchange factor 1 [K12330]
GCM2 (9247): glial cells missing transcription factor 2 [K21598]
KL (9365): klotho [K14756; EC 3.2.1.31]
NHERF1 (9368): NHERF family PDZ scaffold protein 1 [K13365]
CREB5 (9586): cAMP responsive element binding protein 5 [K09047]
ARHGEF11 (9826): Rho guanine nucleotide exchange factor 11 [K12331]
MAFB (9935): MAF bZIP transcription factor B [K09036]
OXSR1 (9943): oxidative stress responsive kinase 1 [K08835; EC 2.7.11.1]

[Compounds on the reference map, across all species]
Orthophosphate; AMP; Calcium cation; Diacylglycerol; 3',5'-Cyclic AMP; Cl-; D-myo-Inositol 1,4,5-trisphosphate; Sodium cation; Calcidiol; Calcitriol; Calcitetrol

[Network elements]
PTH-PTH1R-PKA signaling pathway (N00288): PTH -> PTH1R -> GNAS -> ADCY -> cAMP -> PKA
CaSR-PTH signaling pathway (N00291): Ca2+ -> CASR -> GNAQ -> PLCB -> IP3 -> Ca2+ -| PTH
GCM2-mediated transcription (N00293): GCM2 => PTH
FGF23-NCC/NPT signaling pathway (N01823): FGF23 -> (FGFR1+KL) -> ERK -> SGK1 -> WNK1/4 -> NCC -> (Na+,CL-)(cyto)
SGK1-NHERF1+NPT signaling pathway (N01824): SGK1 -> (NHERF1+NPT) -> (Na+,Pi)(cyto)

[Drugs]
Paricalcitol (JAN/USP/INN); Doxercalciferol (USAN/INN); Teriparatide acetate (JAN); Cinacalcet (USAN); Cinacalcet hydrochloride (JAN/USAN); Parathyroid hormone (human) (USAN); Semparatide acetate (USAN); Teriparatide (USP/INN); Teriparatide acetate (USAN); Etelcalcetide (USAN/INN); Etelcalcetide hydrochloride (JAN/USAN); Evocalcet (JAN/INN); Lifastuzumab (USAN); Lifastuzumab vedotin (USAN/INN); Abaloparatide acetate (JAN); Upacicalcet sodium hydrate (JAN); Palopegteriparatide (JAN/USAN/INN); Eneboparatide (USAN/INN); Idrebormilast (USAN); Upacicalcet sodium (USAN); Upacicalcet (USAN/INN); Nerandomilast (JAN/USAN/INN); Setrusumab (USAN/INN); Remigromig (USAN)

[Related pathways]
ErbB signaling pathway; Calcium signaling pathway; cAMP signaling pathway; Wnt signaling pathway; Osteoclast differentiation; Endocrine and other factor-regulated calcium reabsorption

[References]
Khundmiri SJ et al. PTH and Vitamin D. Compr Physiol 6:561-601 (2016) doi:10.1002/cphy.c140071
Bastepe M et al. Heterotrimeric G proteins in the control of parathyroid hormone actions. J Mol Endocrinol 58:R203-R224 (2017) doi:10.1530/JME-16-0221
Vilardaga JP et al. Molecular basis of parathyroid hormone receptor signaling and trafficking: a family B GPCR paradigm. Cell Mol Life Sci 68:1-13 (2011) doi:10.1007/s00018-010-0465-9
Naveh-Many T and Silver J. Transcription factors that determine parathyroid development power PTH expression. Kidney Int 93:7-9 (2018) doi:10.1016/j.kint.2017.08.026
Han SI et al. Gata3 cooperates with Gcm2 and MafB to activate parathyroid hormone gene expression by interacting with SP1. Mol Cell Endocrinol 411:113-20 (2015) doi:10.1016/j.mce.2015.04.018
Ferre S et al. Sensing mechanisms involved in Ca2+ and Mg2+ homeostasis. Kidney Int 82:1157-66 (2012) doi:10.1038/ki.2012.179
Komaba H and Fukagawa M. FGF23-parathyroid interaction: implications in chronic kidney disease. Kidney Int 77:292-8 (2010) doi:10.1038/ki.2009.466
Bilezikian JP et al. Primary hyperparathyroidism. Nat Rev Dis Primers 2:16033 (2016) doi:10.1038/nrdp.2016.33
de Groot T et al. Molecular mechanisms of calmodulin action on TRPV5 and modulation by parathyroid hormone. Mol Cell Biol 31:2845-53 (2011) doi:10.1128/MCB.01319-10
Hernando N et al. Kidney kinase network regulates renal ion cotransport. J Clin Invest 117:3179-82 (2007) doi:10.1172/JCI33859
Wang B et al. Ezrin-anchored protein kinase A coordinates phosphorylation-dependent disassembly of a NHERF1 ternary complex to regulate hormone-sensitive phosphate transport. J Biol Chem 287:24148-63 (2012) doi:10.1074/jbc.M112.369405
Crenshaw TD et al. Triennial Growth Symposium: a novel pathway for vitamin D-mediated phosphate homeostasis: implications for skeleton growth and mineralization. J Anim Sci 89:1957-64 (2011) doi:10.2527/jas.2010-3411
Zierold C et al. Parathyroid hormone regulates 25-hydroxyvitamin D(3)-24-hydroxylase mRNA by altering its stability. Proc Natl Acad Sci U S A 98:13572-6 (2001) doi:10.1073/pnas.241516798
Kramer I et al. Does osteocytic SOST suppression mediate PTH bone anabolism? Trends Endocrinol Metab 21:237-44 (2010) doi:10.1016/j.tem.2009.12.002
Leupin O et al. Control of the SOST bone enhancer by PTH using MEF2 transcription factors. J Bone Miner Res 22:1957-67 (2007) doi:10.1359/jbmr.070804
Meir T et al. Parathyroid hormone activates the orphan nuclear receptor Nurr1 to induce FGF23 transcription. Kidney Int 86:1106-15 (2014) doi:10.1038/ki.2014.215
Pellicelli M et al. Lrp6 is a target of the PTH-activated alphaNAC transcriptional coregulator. Biochim Biophys Acta 1861:61-71 (2018) doi:10.1016/j.bbagrm.2018.01.008
Fu Q et al. Parathyroid hormone stimulates receptor activator of NFkappa B ligand and inhibits osteoprotegerin expression via protein kinase A activation of cAMP-response element-binding protein. J Biol Chem 277:48868-75 (2002) doi:10.1074/jbc.M208494200
O'Brien CA. Control of RANKL gene expression. Bone 46:911-9 (2010) doi:10.1016/j.bone.2009.08.050
Jilka RL. Molecular and cellular mechanisms of the anabolic effect of intermittent PTH. Bone 40:1434-46 (2007) doi:10.1016/j.bone.2007.03.017
Pearman AT et al. Parathyroid hormone induces c-fos promoter activity in osteoblastic cells through phosphorylated cAMP response element (CRE)-binding protein binding to the major CRE. J Biol Chem 271:25715-21 (1996) PMID:8810350
Boumah CE et al. Transcription in the osteoblast: regulatory mechanisms utilized by parathyroid hormone and transforming growth factor-beta. Prog Nucleic Acid Res Mol Biol 80:287-321 (2005) doi:10.1016/S0079-6603(05)80007-8
Hess J et al. AP-1 and Cbfa/runt physically interact and regulate parathyroid hormone-dependent MMP13 expression in osteoblasts through a new osteoblast-specific element 2/AP-1  composite element. J Biol Chem 276:20029-38 (2001) doi:10.1074/jbc.M010601200
Singh AT et al. G alpha12/G alpha13 subunits of heterotrimeric G proteins mediate parathyroid hormone activation of phospholipase D in UMR-106 osteoblastic cells. Endocrinology 146:2171-5 (2005) doi:10.1210/en.2004-1283
Ahmed I et al. Transactivation of the epidermal growth factor receptor mediates parathyroid hormone and prostaglandin F2 alpha-stimulated mitogen-activated protein kinase activation in cultured transgenic murine osteoblasts. Mol Endocrinol 17:1607-21 (2003) doi:10.1210/me.2002-0040
Sneddon WB et al. Extracellular signal-regulated kinase activation by parathyroid hormone in distal tubule cells. Am J Physiol Renal Physiol 292:F1028-34 (2007) doi:10.1152/ajprenal.00288.2006
Agoro R et al. Osteocytic FGF23 and Its Kidney Function. Front Endocrinol (Lausanne) 11:592 (2020) doi:10.3389/fendo.2020.00592
Erben RG and Andrukhova O. FGF23-Klotho signaling axis in the kidney. Bone 100:62-68 (2017) doi:10.1016/j.bone.2016.09.010
Murillo-de-Ozores AR et al. WNK4 kinase: from structure to physiology. Am J Physiol Renal Physiol 320:F378-F403 (2021) doi:10.1152/ajprenal.00634.2020
